Ortholog: transcription factor 7
KEGG ortholog K02620
Symbol: TCF7, TCF-1

Pathways:
- Wnt signaling pathway (map04310)
- Hippo signaling pathway (map04390)
- Cadherin signaling (map04519)
- Adherens junction (map04520)
- Signaling pathways regulating pluripotency of stem cells (map04550)
- Melanogenesis (map04916)
- Cushing syndrome (map04934)
- Alcoholic liver disease (map04936)
- Salmonella infection (map05132)
- Human papillomavirus infection (map05165)
- Kaposi sarcoma-associated herpesvirus infection (map05167)
- Pathways in cancer (map05200)
- Colorectal cancer (map05210)
- Endometrial cancer (map05213)
- Prostate cancer (map05215)
- Thyroid cancer (map05216)
- Basal cell carcinoma (map05217)
- Acute myeloid leukemia (map05221)
- Breast cancer (map05224)
- Hepatocellular carcinoma (map05225)
- Gastric cancer (map05226)
- Arrhythmogenic right ventricular cardiomyopathy (map05412)

Functional classification:
- KEGG Orthology (KO) > Brite Hierarchies > Protein families: genetic information processing > Transcription factors
- Transcription factors > Eukaryotic type > beta-Scaffold factors with minor groove contacts > HMG TCF-1

Genes in model organisms:
- Homo sapiens (human): TCF7
- Mus musculus (house mouse): Tcf7
- Rattus norvegicus (rat): Tcf7
- Danio rerio (zebrafish): tcf7

References:
- van de Wetering M et al. The human T cell transcription factor-1 gene. Structure, localization, and promoter characterization. J Biol Chem 267:8530-6 (1992) PMID:1569101
- Arce L et al. Diversity of LEF/TCF action in development and disease. Oncogene 25:7492-504 (2006) doi:10.1038/sj.onc.1210056
- Ioannidis V et al. The beta-catenin--TCF-1 pathway ensures CD4(+)CD8(+) thymocyte survival. Nat Immunol 2:691-7 (2001) doi:10.1038/90623
